MNXR118221: reaction in the MetaNetX namespace

Reaction: 2-oxoglutarate (MNXM1368744) + L-threonine (MNXM142) + O2 (MNXM735438) = CO2 (MNXM13) + 4-hydroxy-L-threonine (MNXM1802) + succinate (MNXM25)
Mass and charge balanced.
EC numbers: 1.14.11

The same reaction in each source database:
- MetaCyc RXN-13639: L-threonine + 2-oxoglutarate + dioxygen => 4-hydroxy-L-threonine + succinate + CO2
- ModelSEED rxn44376: O2 + 2-Oxoglutarate + L-Threonine = CO2 + Succinate + 4-Hydroxy-L-threonine
